JAM3
Organism: Homo sapiens

Complexes listed under this subunit:
1. Car-Jam3 complex: CXADR, JAM3 [Compleat; PMID 16410001]